Curated chemical-gene interactions, Comparative Toxicogenomics Database
Organism: Xenopus laevis

The compound results in increased expression of protein:
- HSP30, HSP70 (PMID 18675372)
- HMOX1 (PMID 25064141)

The compound results in increased expression of mRNA:
- HSP30 (PMID 18675372)
- HSP70 (PMID 16861019)

Interactions in context:
- Cycloheximide inhibits the reaction [the compound results in increased expression of HMOX1 protein] (PMID 25064141)
- KNK 437 inhibits the reaction [the compound results in increased expression of HSP30 mRNA] (PMID 18675372)
- KNK 437 inhibits the reaction [the compound results in increased expression of HSP30 protein] (PMID 18675372)
- KNK 437 inhibits the reaction [the compound results in increased expression of HSP70 protein] (PMID 18675372)

Compound: Cadmium Chloride (MeSH D019256)
